Causal activity model. Organism: Mus musculus.

1. activity of Ikbip [mutant phenotype: PMID 31826938]
   is causally upstream of or within negative regulation of canonical NF-kappaB signal transduction [mutant phenotype: PMID 31826938]

2. activity of Ikbip [mutant phenotype: PMID 31826938]
   is causally upstream of or within response to tumor necrosis factor [mutant phenotype: PMID 31826938]

3. activity of Ikbip [mutant phenotype: PMID 31826938]
   is causally upstream of or within response to interleukin-1 [mutant phenotype: PMID 31826938]

4. activity of Ikbip [mutant phenotype: PMID 31826938]
   is causally upstream of or within response to lipopolysaccharide [mutant phenotype: PMID 31826938]

5. activity of Ikbip [mutant phenotype: PMID 31826938]
   is causally upstream of or within protein phosphorylation [mutant phenotype: PMID 31826938]

6. protein binding, enabled by Ikbip [physical interaction: PMID 31826938]

7. protein binding, enabled by Chuk [physical interaction: PMID 31826938]

8. protein binding, enabled by Ikbkb [physical interaction: PMID 31826938]

Gene products: Chuk, Ikbip, Ikbkb

Model: Ikbip, Chuk, Ikbkb mouse PMID:31826938